# CRB3-PALS1-PATJ cell polarity complex

Organism: Canis lupus familiaris
Source: CORUM
Cell line: epithelium
Purification: pull down
Reference: PMID 15738264

The authors demonstrate that PATJ is required for the correct formation of tight junctions in MDCKII cells. Since CRB3 from dog was not available in the UniProt database at the time of annotation, the orthologous protein from mouse was used.

Subunits (3):
- CRB3 (crumbs cell polarity complex component 3): Protein crumbs homolog 3
- PALS1 (protein associated with LIN7 1, MAGUK p55 family member): Membrane palmitoylated protein 5
- PATJ (PATJ crumbs cell polarity complex component): PATJ, crumbs cell polarity complex component

Functions: anisotropic cell growth; axis specification; cell-cell junction assembly; cell junction
